Molinate
KEGG compound C11086
Also called: Ordram

Properties:
- Formula: C9H17NOS
- Exact mass: 187.1031
- Mol weight: 187.30

Classification:
- Pesticides > Pesticides > Herbicides > Thiocarbamate herbicides

Cross-references:
- CAS: 2212-67-1
- PubChem: 13268
- ChEBI: 6964
- J-GLOBAL: J1.802C
